Organism: Bordetella pertussis (strain Tohama I / ATCC BAA-589 / NCTC 13251)

Sub-pathway: isopentenyl diphosphate from 1-deoxy-D-xylulose 5-phosphate
Step 1 of 6: 1-deoxy-D-xylulose 5-phosphate reductoisomerase, gene dxr (BP1425), UniProt Q7VYC4, EC 1.1.1.267
  1-deoxy-D-xylulose 5-phosphate + NADPH + H(+) => 2-C-methyl-D-erythritol 4-phosphate + NADP(+) [RHEA:13717]
  Cofactors: Mg(2+), Mn(2+)
  Function: Catalyzes the NADPH-dependent rearrangement and reduction of 1-deoxy-D-xylulose-5-phosphate (DXP) to 2-C-methyl-D-erythritol 4-phosphate (MEP).
  Evidence for the pathway: by sequence model
Step 2 of 6: 2-C-methyl-D-erythritol 4-phosphate cytidylyltransferase, gene ispD (BP0865), UniProt Q7VZN2, EC 2.7.7.60
  2-C-methyl-D-erythritol 4-phosphate + CTP + H(+) = 4-CDP-2-C-methyl-D-erythritol + diphosphate [RHEA:13429]
  Function: Catalyzes the formation of 4-diphosphocytidyl-2-C-methyl-D-erythritol from CTP and 2-C-methyl-D-erythritol 4-phosphate (MEP).
  Evidence for the pathway: by sequence model
Step 3 of 6: 4-diphosphocytidyl-2-C-methyl-D-erythritol kinase, gene ispE (BP3126), UniProt Q7VUH0, EC 2.7.1.148
  4-CDP-2-C-methyl-D-erythritol + ATP = 4-CDP-2-C-methyl-D-erythritol 2-phosphate + ADP + H(+) [RHEA:18437]
  Evidence for the pathway: by sequence model
Step 4 of 6: 2-C-methyl-D-erythritol 2,4-cyclodiphosphate synthase, gene ispF (BP0866), UniProt Q7VZN1, EC 4.6.1.12
  4-CDP-2-C-methyl-D-erythritol 2-phosphate = 2-C-methyl-D-erythritol 2,4-cyclic diphosphate + CMP [RHEA:23864]
  Cofactors: a divalent metal cation
  Function: Involved in the biosynthesis of isopentenyl diphosphate (IPP) and dimethylallyl diphosphate (DMAPP), two major building blocks of isoprenoid compounds. Catalyzes the conversion of 4-diphosphocytidyl-2-C-methyl-D-erythritol 2-phosphate (CDP-ME2P) to 2-C-methyl-D-erythritol 2,4-cyclodiphosphate (ME-CPP) with a corresponding release of cytidine 5-monophosphate (CMP).
  Evidence for the pathway: by sequence model
Step 5 of 6: 4-hydroxy-3-methylbut-2-en-1-yl diphosphate synthase (flavodoxin), gene ispG (BP2199), UniProt Q7VWL0, EC 1.17.7.3
  (2E)-4-hydroxy-3-methylbut-2-enyl diphosphate + oxidized [flavodoxin] + H2O + 2 H(+) = 2-C-methyl-D-erythritol 2,4-cyclic diphosphate + reduced [flavodoxin] [RHEA:43604]
  Cofactors: [4Fe-4S] cluster
  Function: Converts 2C-methyl-D-erythritol 2,4-cyclodiphosphate (ME-2,4cPP) into 1-hydroxy-2-methyl-2-(E)-butenyl 4-diphosphate.
  Evidence for the pathway: by sequence model
Step 6 of 6: 4-hydroxy-3-methylbut-2-enyl diphosphate reductase, gene ispH (BP1237), UniProt Q7VYS2, EC 1.17.7.4
  isopentenyl diphosphate + 2 oxidized [2Fe-2S]-[ferredoxin] + H2O = (2E)-4-hydroxy-3-methylbut-2-enyl diphosphate + 2 reduced [2Fe-2S]-[ferredoxin] + 2 H(+) [RHEA:24488]
  dimethylallyl diphosphate + 2 oxidized [2Fe-2S]-[ferredoxin] + H2O = (2E)-4-hydroxy-3-methylbut-2-enyl diphosphate + 2 reduced [2Fe-2S]-[ferredoxin] + 2 H(+) [RHEA:24825]
  Cofactors: [4Fe-4S] cluster
  Evidence for the pathway: by sequence model

Pathway: isopentenyl diphosphate biosynthesis via DXP pathway (isoprenoid biosynthesis) in Bordetella pertussis (strain Tohama I / ATCC BAA-589 / NCTC 13251).
